Maltose/maltodextrin import ATP-binding protein MalK (gene MALK, UniProt Q5PKZ8, HMDBP14639)

Organism: Salmonella enterica subsp. enterica serovar Paratyphi A str. ATCC 9150
EC: 7.5.2.1
Specific function: Part of the ABC transporter complex MalEFGK involved in maltose/maltodextrin import. Responsible for energy coupling to the transport system.
Domains: ABC_tran (PF00005), OB_MalK (PF17912)

Pathways
ABC transporters (map02010)

Gene Ontology
Cellular component: plasma membrane
Molecular function: ATP binding; ABC-type maltose transporter activity

References
PMID 15531882